SMAFs (Small MAFs)
Signalling relations curated in SPIKE. Organism: Homo sapiens.

Family with members: MAFF, MAFK, MAFG